Straboviridae homing endonuclease
KEGG ortholog K27657

Functional classification:
  KEGG Orthology (KO) > Not Included in Pathway or Brite > Unclassified: genetic information processing > Viral proteins
